MNXR134995: Formamide transport in via proton symport

Reaction: PMF [side 1] + formamide [side 1] = PMF [side 2] + formamide [side 2]
Mass and charge balanced. Transport between compartments.
Compounds:
- PMF (MNXM01; mnx:PMF), H, charge 1, SMILES [H+]
- formamide (MNXM1231; chebi:16397), CH3NO, charge 0, SMILES [H]C(=O)N([H])[H]

The same reaction in each source database:
- ModelSEED rxn05708 (Formamide transport in via proton symport): H+ [outside] + Formamide [outside] = H+ [inside] + Formamide [inside]
